Kinetic measurements of one enzymatic reaction
Rattus norvegicus: enzyme. Source: The riboflavin/FAD cycle in rat liver mitochondria (PMID 10903524).
  forward direction; tissue liver; pH 7.2, 20 °C; concentration(Riboflavin) 0 to 7e-06 M, concentration(unknown compound) 3.3 mg/ml, Vmax 5.833e-10 ± 8.333e-11 mol s^-1 g^-1, Km(Riboflavin) 4.4e-06 ± 1.3e-06 M

Reaction: Riboflavin <-> Riboflavin (SABIO-RK)